Drug: Mephenytoin (USP/INN)
KEGG drug D00375
Also called: Mesantoin (TN)

Properties:
* Formula: C12H14N2O2
* Exact mass: 218.1055
* Mol weight: 218.25

Efficacy:
* Anticonvulsant

Targets:
* SCN1A
* SCN2A
* SCN3A
* SCN4A
* SCN5A
* SCN8A
* SCN9A
* SCN10A
* SCN11A

Pathways of the targets:
* Dopaminergic synapse (hsa04728)

Metabolism:
* Enzyme: CYP2C19

Class:
* Neuropsychiatric agent
* DG03199  Antiepileptic agent
* DG02031  Hydantoin antiepileptic
* Metabolizing enzyme substrate
* DG01639  CYP2C19 substrate

Classification:
* Anatomical Therapeutic Chemical (ATC) classification > N NERVOUS SYSTEM > N03 ANTIEPILEPTICS > N03A ANTIEPILEPTICS > N03AB Hydantoin derivatives > N03AB04 Mephenytoin
* Drug groups > Neuropsychiatric agent > DG03199  Antiepileptic agent > DG02031  Hydantoin antiepileptic
* Drug groups > Metabolizing enzyme substrate > DG01639  CYP2C19 substrate
* Target-based classification of drugs > Ion channels > Voltage-gated ion channels > Sodium channels > SCN1A
* Target-based classification of drugs > Ion channels > Voltage-gated ion channels > Sodium channels > SCN2A
* Target-based classification of drugs > Ion channels > Voltage-gated ion channels > Sodium channels > SCN3A
* Target-based classification of drugs > Ion channels > Voltage-gated ion channels > Sodium channels > SCN4A
* Target-based classification of drugs > Ion channels > Voltage-gated ion channels > Sodium channels > SCN5A
* Target-based classification of drugs > Ion channels > Voltage-gated ion channels > Sodium channels > SCN8A
* Target-based classification of drugs > Ion channels > Voltage-gated ion channels > Sodium channels > SCN9A
* Target-based classification of drugs > Ion channels > Voltage-gated ion channels > Sodium channels > SCN10A
* Target-based classification of drugs > Ion channels > Voltage-gated ion channels > Sodium channels > SCN11A
* Drug metabolizing enzymes and transporters [br08309.html] > Drug metabolizing enzymes

Comment:
* Hydantoin derivative
* ATC code: N03AB04

Cross-references:
* CAS: 50-12-4
* PubChem: 7847441
* ChEBI: 6757
* LigandBox: D00375
* J-GLOBAL: J4.097E
